Class: enzyme

Ligands:
- forvisirvat (activator, activation; human; PMID 39587867)
- MDL-800 (allosteric modulator, activation; pEC50 5.0; human; PMID 30374165)
- MDL-800 (allosteric modulator, binding; pKd 5.3; human; PMID 30374165)
- AKK(thioAc)LM21 (inhibitor, inhibition; pIC50 4.3; human; PMID 24900419)

Target: sirtuin 6
Family: Histone deacetylases (HDACs)
Genes: human SIRT6; mouse Sirt6; rat Sirt6